Rapamycin as a potential intervention to promote longevity and extend healthspan in companion dogs
Rapamycin as a potential intervention to promote longevity and extend healthspan in companion dogs. Jacob Ryave, et al. J Vet Sci. 2025 Oct;26(Suppl 1). PMC12520851, F1

mTOR, mechanistic/mammalian target of rapamycin; mTORC, mechanistic/mammalian target of rapamycin-complex; Rag, ragulator; ATP, adenosine triphosphate; AMP, adenosine monophosphate; AMPK, AMP-activated protein kinase; PI3/Akt, phosphoinositide 3-kinase/protein kinase B; GDP, guanosine diphosphate; GTP, guanosine triphosphate; TSC1, tuberous sclerosis complex 1 (i.e., hamartin); TSC2, tuberous sclerosis complex 2 (i.e., tuberin); Rheb, Ras homolog enriched in brain GTP-binding protein; Rictor, rapamycin-insensitive companion of mTOR; Deptor, DEP-domain-containing mTOR-interacting protein; mLST8, mammalian lethal with Sec13 protein 8; mSIN1, mammalian stress-activated protein kinase interacting protein; Protor-1, protein observed with Rictor-1; FKBP, FK506-binding protein; Raptor, regulatory-associated protein of mTOR; PRAS40, proline-rich AKT substrate 40 kDA; HIF-1, hypoxia-inducible factor 1. Created in BioRender. Coleman M. (2025) https://BioRender.com/zpolra3

Candidate Homo sapiens genes, from OCR of the figure and alias matching: TSC2, TSC1, RHEB, DEPTOR
